# PPP1CB
Organism: Homo sapiens
Modification: dephosphorylation
Protein name: Serine/threonine-protein phosphatase PP1-beta catalytic subunit

Substrates and sites (the sources may list a subunit or partner of the modifying enzyme):
1. AHCYL1: Ser68 [SIGNOR; PMID 17635105]
2. AKT1: Thr450 [SIGNOR; PMID 20186153]; Ser473 [DEPOD, SIGNOR; PMID 14633703]
3. AURKA: Thr288 [DEPOD; PMID 11039908]
4. AXIN1: Ser75 [DEPOD, SIGNOR; PMID 17318175]; Ser77 [DEPOD, SIGNOR; PMID 17318175]; Ser217 [DEPOD, SIGNOR; PMID 17318175]; Ser469 [DEPOD, SIGNOR; PMID 17318175]
5. CASP2: Ser164 [SIGNOR; PMID 19531356]
6. CDC25C: Ser216 [DEPOD; PMID 14592972, 16467385]
7. GAD1: Thr91 [DEPOD; PMID 15147202]
8. H2AX: Ser140 [DEPOD; PMID 12926989]
9. MAPT: Ser199 [DEPOD; PMID 16262633]; Ser202 [DEPOD; PMID 16262633]; Thr205 [DEPOD; PMID 16262633]; Thr212 [DEPOD; PMID 16262633]; Ser214 [DEPOD; PMID 16262633]; Ser235 [DEPOD; PMID 16262633]; Ser262 [DEPOD; PMID 16262633]; Ser396 [DEPOD; PMID 16262633]; Ser404 [DEPOD; PMID 16262633]; Ser409 [DEPOD; PMID 16262633]
10. MDM2: Ser370 [SIGNOR; PMID 23277204]
11. NF2: Ser518 [SIGNOR; PMID 18071304]
12. NOS3: Thr495 [DEPOD, SIGNOR; PMID 19036824]
13. PRKCD: Thr507 [DEPOD; PMID 11959144]; Ser645 [DEPOD; PMID 11959144]; Ser664 [DEPOD; PMID 11959144]
14. PTPN7: Ser44 [DEPOD; PMID 14613483]
15. STK3: Thr180 [DEPOD; PMID 21199877]
16. STK4: Thr183 [DEPOD; PMID 21199877]
17. TP53: Ser15 [DEPOD, SIGNOR; PMID 15178317, 16501611]; Ser37 [DEPOD, SIGNOR; PMID 15178317, 16501611]